Class: enzyme

Ligands:
compound 25 [PMID: 17935989] (inhibitor, inhibition; pIC50 5.8; human; PMID 17935989)

Target: nemo like kinase
Family: nmo subfamily
Genes: human NLK; mouse Nlk; rat Nlk